PSG1: pathway-derived functional interactions
Reactome functional interaction network. Organism: Homo sapiens.

PSG1 is acted on by [expression control] ESR1, MYBL2, POU2F1, SMAD2, USF1, USF2.
PSG1 is functionally linked, without direction, to [same complex, shared input] GPC1, SDC1, SDC2, SDC3, SDC4, TGFB1.